Reaction: ATP + Lys-Lys-Arg-Asn-Arg-Thr-Leu-Ser-Val-Ala <-> ADP + Lys-Lys-Arg-Asn-Arg-Thr-Leu-Ser-phosphate-Val-Ala (SABIO-RK)

Homo sapiens: non-specific serine/threonine protein kinase (EC 2.7.11.1), AKT1 (P31749). Source: Molecular basis for the substrate specificity of protein kinase B; comparison with MAPKAP kinase-1 and p70 S6 kinase (PMID 8985174).
  - ATP + Lys-Lys-Arg-Asn-Arg-Thr-Leu-Ser-Val-Ala => ADP + Lys-Lys-Arg-Asn-Arg-Thr-Leu-Ser-phosphate-Val-Ala; rate law Michaelis-Menten; recombinant; pH 7.5, 30 °C; Km(Lys-Lys-Arg-Asn-Arg-Thr-Leu-Ser-Val-Ala) 8e-05 M, concentration(unknown compound) 3.333e-09 M s^-1, concentration(ATP) 0.0001 M, Vmax 5e-06 mol s^-1 g^-1